Text mining of the figure suggests these Homo sapiens genes: MCL1, NOS3, JUN, TNF, IL23A, RELA, MAPK14, CASP3, PIK3CG, PLA2G4A

Caption: The pathway of direct action target of TWH (the yellow is the compound, the magenta is the target, the green is the signaling pathway, MOL0005828 represents nobiletin compound, MOL003217 represents Isoxanthohumol compound, MOL003182 represents (+)-Medioresinol di-O-beta-D-glucopyranoside_qt compound, MOL003199 represents 5,8-Dihydroxy-7-(4-hydroxy-5-methyl-coumarin-3)-coumarin compound, MOL003187 represents triptolide compound, MOL000422 represents kaempferol compound, MOL000449 represents Stigmasterol compound, MOL000358 represents beta-sitosterol compound, MOL000296 represents hederagenin compound.)
Paper: A Network Pharmacology Study on the Active Ingredients and Potential Targets of Tripterygium wilfordii Hook for Treatment of Rheumatoid Arthritis. Wei Hu, et al. Evid Based Complement Alternat Med. 2019;2019:5276865. PMC6500618, F7
Pathway figure: A Network Pharmacology Study on the Active Ingredients and Potential Targets of Tripterygium wilfordii Hook for Treatment of Rheumatoid Arthritis
